ath-miR159a
Arabidopsis thaliana, miRTarBase

Repressed targets (2):
- MYB120, myb domain protein 120: Microarray, qRT-PCR (Functional MTI (Weak)), PMID 23180669
- MYB33, myb domain protein 33: Degradome sequencing, GUS reporter assay, qRT-PCR (Functional MTI), PMID 24626050
